Transcriptional Corepressors HIPK1 and HIPK2 Control Angiogenesis Via TGFB–TAK1–Dependent Mechanism
Transcriptional Corepressors HIPK1 and HIPK2 Control Angiogenesis Via TGF-β–TAK1–Dependent Mechanism. Yulei Shang, et al. PLoS Biol. 2013 Apr;11(4):e1001527. PMC3614511, F8

. A working model for HIPK proteins in the transcriptional control of angiogenic gene expression in the downstream of TGF-β-TAK1 signaling pathway.

Candidate Homo sapiens genes, from OCR of the figure and alias matching: HDAC7, MEF2C, MMP10
